# delta-guaiene synthase
EC 4.2.3.93
Class: Lyases > Carbon-oxygen lyases > Acting on phosphates
Systematic name: (2E,6E)-farnesyl-diphosphate diphosphate-lyase (cyclizing, delta-guaiene-forming)

Reaction
- (2E,6E)-farnesyl diphosphate = delta-guaiene + diphosphate

Reactions in KEGG
- trans,trans-Farnesyl diphosphate <=> delta-Guaiene + Diphosphate (R09893)

Substrates
- (2E,6E)-farnesyl diphosphate

Products
- delta-guaiene; diphosphate

Comment
- Requires Mg2+. In Aquilaria crassna three clones of the enzyme gave about 80% delta-guaiene and 20% alpha-guaiene (see also EC 4.2.3.87). A fourth clone gave 54% delta-guaiene and 45% alpha-guaiene [2]. The enzyme from Pogostemon cablin gives 13% delta-guaiene as well as 37% (-)-patchoulol (see EC 4.2.3.70), 13% alpha-guaiene (see EC 4.2.3.87), and traces of at least ten other sesquiterpenoids [1].

Orthologs
- patchoulol/alpha-guaiene/delta-guaiene synthase (TPS177, K15807)
- alpha/delta-guaiene synthase (C2_3_4, K22036)

History
- EC 4.2.3.93 created 2011

References
- Deguerry F et al. The diverse sesquiterpene profile of patchouli, Pogostemon cablin, is correlated with a limited number of sesquiterpene synthases. Arch Biochem Biophys 454:123-36 (2006) PMID:16970904
- Kumeta Y and Ito M. Characterization of delta-guaiene synthases from cultured cells of Aquilaria, responsible for the formation of the sesquiterpenes in agarwood. Plant Physiol 154:1998-2007 (2010) PMID:20959422
